Fluorinative Skeletal Rearrangement of Lumisantonin: An Unanticipated Dual Role of Selectfluor
PMC13211770
